Signal transduction pathway of EGFR
Synthesis, Characterization, and Biological Activity of a Novel Series of Benzo[4,5]imidazo[2,1-b]thiazole Derivatives as Potential Epidermal Growth Factor Receptor Inhibitors. Xinshan Deng, et al. Molecules. 2019 Feb;24(4):682. PMC6412895, F2

The signal transduction pathway of EGFR.

Automatic matches of the figure's words to Homo sapiens gene names (unchecked): EGFR, GRB2, MTOR
